Biotin biosynthesis in Clostridium botulinum (strain Hall / ATCC 3502 / NCTC 13319 / Type A)

Class: Cofactor biosynthesis

Sub-pathway: biotin from 7,8-diaminononanoate
Step 1 of 2: ATP-dependent dethiobiotin synthetase BioD, gene bioD (CBO2258), UniProt A5I426, EC 6.3.3.3
  (7R,8S)-7,8-diammoniononanoate + CO2 + ATP = (4R,5S)-dethiobiotin + ADP + phosphate + 3 H(+) [RHEA:15805]
  Cofactors: Mg(2+)
  Location: Cytoplasm
  Function: Catalyzes a mechanistically unusual reaction, the ATP-dependent insertion of CO2 between the N7 and N8 nitrogen atoms of 7,8-diaminopelargonic acid (DAPA, also called 7,8-diammoniononanoate) to form a ureido ring.
  Evidence for the pathway: by sequence model
Step 2 of 2: Biotin synthase, gene bioB (CBO2259), UniProt A5I427, EC 2.8.1.6
  (4R,5S)-dethiobiotin + (sulfur carrier)-SH + 2 reduced [2Fe-2S]-[ferredoxin] + 2 S-adenosyl-L-methionine = (sulfur carrier)-H + biotin + 2 5'-deoxyadenosine + 2 L-methionine + 2 oxidized [2Fe-2S]-[ferredoxin] [RHEA:22060]
  Cofactors: [4Fe-4S] cluster, [2Fe-2S] cluster
  Function: Catalyzes the conversion of dethiobiotin (DTB) to biotin by the insertion of a sulfur atom into dethiobiotin via a radical-based mechanism.
  Evidence for the pathway: by sequence model
